GPR4: pathway-derived functional interactions
Reactome functional interaction network. Organism: Homo sapiens.

GPR4 is acted on by [catalysis, shared input] CYSLTR1, CYSLTR2.
GPR4 is functionally linked, without direction, to [same complex, shared input] GNA11, GNA14, GNA15, GNAQ, GNB1, GNG2.